Relations of Homo sapiens ARF4 in Comparative Toxicogenomics Database, through Pathway Commons
Gene-to-gene relations here were derived automatically, often by joining two papers through a shared chemical. They need not mean that one gene acts on the other.

ARF4 is affected by 17beta-hydroxy-5alpha-androstan-3-one [PMID 29581250]; Bisphenol B [PMID 34186270]; CGP 52608 [PMID 28238834]; Delta(9)-tetrahydrocannabinol [PMID 18454173, 29691375]; Glyphosate [PMID 17984146]; Mercury [PMID 16823088]; N(alpha)-methyl-L-tryptophan [PMID 31054353]; azoxystrobin [PMID 33512557]; bisphenol A [PMID 21786754, 30903817, 37567409]; bisphenol F [PMID 34186270]; bleomycin A5 [PMID 21040473]; chloropicrin [PMID 26352163]; cyclosporin A [PMID 20106945]; diuron [PMID 35967413]; genistein [PMID 26865667]; indirubin [PMID 15056799]; ivermectin [PMID 32959892]; methylmercury chloride [PMID 28001369]; picoxystrobin [PMID 33512557]; rotenone [PMID 33512557]; thapsigargin [PMID 22378314]; tunicamycin [PMID 15458575, 22378314]; valproic acid [PMID 17292431, 25979313].
ARF4 is in a complex with RORA.